FOXA3 (Homo sapiens): relations recorded in Comparative Toxicogenomics Database

FOXA3 is affected by 2,2',5,5'-tetrachlorobiphenyl [PMID 21703328]; 2,3,7,8-tetrachlorodibenzodioxine [PMID 16054898, 16960034, 20106945, 21215274, 21632981, 23238561 and 1 more]; 3,3',4,4',5-pentachlorobiphenyl [PMID 21703328]; Copper [PMID 24690739]; Licochalcone B [PMID 33647349]; N(alpha)-methyl-L-tryptophan [PMID 31054353]; N-Nitrosopyrrolidine [PMID 32234424]; O-methyleugenol [PMID 32234424]; Resveratrol [PMID 18586690]; aflatoxin B1 [PMID 27153756, 32234424]; arsenite(3-) [PMID 23974009]; benzo[a]pyrene [PMID 27901495, 32234424]; cisplatin [PMID 27392435]; cyclosporin A [PMID 20106945, 25562108]; disulfiram [PMID 24690739]; menadione [PMID 20044591]; quercetin [PMID 21632981]; reactive oxygen species [PMID 25800948]; silicon dioxide [PMID 25895662]; triclosan [PMID 30510588]; valproic acid [PMID 17963808, 24535564, 25979313, 28001369].